SEC16 (SGD:S000006006)
GO-CAM causal activity model. Organism: Saccharomyces cerevisiae S288C.

Annotated activities:
- SEC16 acts in macroautophagy [PMID 11694599]
- SEC16 acts in COPII vesicle coat assembly [PMID 12235121]
- SEC16 has protein-membrane adaptor activity [PMID 12235121, PMID 7593161]
Other statements:
- SEC16 (located in ER to Golgi transport vesicle membrane) [PMID 7593161]
- SEC16 (located in endoplasmic reticulum exit site) [PMID 22675024]